Mis12 centromere complex

Organism: Homo sapiens

Subunits:
Chromobox protein homolog 5 (CBX5, UniProt P45973). Component of heterochromatin that recognizes and binds histone H3 tails methylated at 'Lys-9' (H3K9me), leading to epigenetic repression. In contrast, it is excluded from chromatin when 'Tyr-41' of histone H3 is phosphorylated (H3Y41ph). Can interact with lamin-B receptor (LBR). This interaction can contribute to the association of the heterochromatin with the inner nuclear membrane. Involved in the formation of functional kinetochore through interaction with MIS12 complex proteins.
Kinetochore-associated protein DSN1 homolog (DSN1, UniProt Q9H410). Part of the MIS12 complex which is required for normal chromosome alignment and segregation and kinetochore formation during mitosis.
Protein MIS12 homolog (MIS12, UniProt Q9H081). Part of the MIS12 complex which is required for normal chromosome alignment and segregation and for kinetochore formation during mitosis.
Kinetochore-associated protein NSL1 homolog (NSL1, UniProt Q96IY1). Part of the MIS12 complex which is required for normal chromosome alignment and segregation and kinetochore formation during mitosis.
Polyamine-modulated factor 1 (PMF1, UniProt Q6P1K2). Part of the MIS12 complex which is required for normal chromosome alignment and segregation and kinetochore formation during mitosis. May act as a cotranscription partner of NFE2L2 involved in regulation of polyamine-induced transcription of SSAT
ZW10 interactor (ZWINT, UniProt O95229). Part of the MIS12 complex, which is required for kinetochore formation and spindle checkpoint activity. Required to target ZW10 to the kinetochore at prometaphase.